One subsystem of iEC1368_DH5a, a genome-scale metabolic model of Escherichia coli DH5[alpha]: 74 reactions and 57 genes.
The model file names no subsystems; reactions are grouped by the subsystem or pathway that their identifiers have in BiGG, VMH, KEGG or MetaCyc, so a group may be only a fragment of its pathway.

reaction | equation | compartment | EC | gene rule | PMID
Enterobacterial common antigen transferase (flippase, cytoplasm to periplasm) | Undecaprenyl-diphospho N-acetylglucosamine-N-acetylmannosaminuronate-N-acetamido-4,6-dideoxy-D-galactose [cytosol] → Undecaprenyl-diphospho N-acetylglucosamine-N-acetylmannosaminuronate-N-acetamido-4,6-dideoxy-D-galactose [periplasm] | several | - | WzxE [locus_3148] | -
Enterobacterial common antigen polymerase (periplasm) | 2 Undecaprenyl-diphospho N-acetylglucosamine-N-acetylmannosaminuronate-N-acetamido-4,6-dideoxy-D-galactose → (enterobacterial common antigen)x2 undecaprenyl-diphosphate + H+ + Undecaprenyl diphosphate | periplasm | - | WzyE [locus_3146] and WzzE [locus_3155] | -
Enterobacterial common antigen polymerase (periplasm) | (enterobacterial common antigen)x2 undecaprenyl-diphosphate + Undecaprenyl-diphospho N-acetylglucosamine-N-acetylmannosaminuronate-N-acetamido-4,6-dideoxy-D-galactose → (enterobacterial common antigen)x3 undecaprenyl-diphosphate + H+ + Undecaprenyl diphosphate | periplasm | - | WzyE [locus_3146] and WzzE [locus_3155] | -
Enterobacterial common antigen polymerase (periplasm) | (enterobacterial common antigen)x3 undecaprenyl-diphosphate + Undecaprenyl-diphospho N-acetylglucosamine-N-acetylmannosaminuronate-N-acetamido-4,6-dideoxy-D-galactose → (enterobacterial common antigen)x4 undecaprenyl-diphosphate + H+ + Undecaprenyl diphosphate | periplasm | - | WzyE [locus_3146] and WzzE [locus_3155] | -
Enterobacterial common antigen (x4) O-antigen ligase (periplasm) | Core oligosaccharide lipid A + (enterobacterial common antigen)x4 undecaprenyl-diphosphate → (enterobacterial common antigen)x4 core oligosaccharide lipid A + H+ + Undecaprenyl diphosphate | periplasm | - | RfaL [locus_1931] | -
Enterobacterial common antigen (x4) core oligosaccharide lipid A transport via ABC system (periplasm to extracellular) | ATP [cytosol] + (enterobacterial common antigen)x4 core oligosaccharide lipid A [periplasm] + H2O [cytosol] → ADP [cytosol] + (enterobacterial common antigen)x4 core oligosaccharide lipid A [extracellular space] + H+ [cytosol] + Phosphate [cytosol] | several | - | LptA [locus_1635] and LptB [locus_1634] and LptC [locus_1636] and LptF [locus_3447] and LptG [locus_3448] | -
Lipid A core kinase (periplasm) | Core oligosaccharide lipid A + Undecaprenyl diphosphate → Core oligosaccharide lipid A diphosphate + Undecaprenyl phosphate | periplasm | - | LpxT [locus_2508] | -
Core oligosaccharide lipid A diphosphate transport via ABC system (periplasm to extracellular) | ATP [cytosol] + Core oligosaccharide lipid A diphosphate [periplasm] + H2O [cytosol] → ADP [cytosol] + Core oligosaccharide lipid A diphosphate [extracellular space] + H+ [cytosol] + Phosphate [cytosol] | several | - | LptA [locus_1635] and LptB [locus_1634] and LptC [locus_1636] and LptF [locus_3447] and LptG [locus_3448] | -
Undecaprenyl phosphate transport (cytoplasm to periplasm) | Undecaprenyl phosphate [periplasm] → Undecaprenyl phosphate [cytosol] | several | - | - | -
Undecaprenyl phosphate-L-Ara4FN transferase | Undecaprenyl phosphate + Uridine 5''-diphospho-{beta}-4-deoxy-4-formamido-L-arabinose → Undecaprenyl phosphate-4-amino-4-formyl-L-arabinose + UDP | cytosol | - | ArnC [locus_958] | -
Undecaprenyl phosphate-L-Ara4FN formylase | H2O + Undecaprenyl phosphate-4-amino-4-formyl-L-arabinose → Formate + Undecaprenyl phosphate-4-amino-4-deoxy-L-arabinose | cytosol | - | ArnD [locus_956] | -
Transport (cytoplasm to periplasm) | Undecaprenyl phosphate-4-amino-4-deoxy-L-arabinose [cytosol] → Undecaprenyl phosphate-4-amino-4-deoxy-L-arabinose [periplasm] | several | - | ArnE [locus_954] and ArnF [locus_953] | -
4-amino-4-deoxy-L-arabinotransferase (LPS lipid A modification, periplasmic face of membrane)) | Core oligosaccharide lipid A + Undecaprenyl phosphate-4-amino-4-deoxy-L-arabinose → 4-Amino-4-deoxy-L-arabinose modified core oligosaccharide lipid A + Undecaprenyl phosphate | periplasm | - | ArnT [locus_955] | -
Arabinose modified core oligosaccharide lipid A transport via ABC system (periplasm to extracellular) | 4-Amino-4-deoxy-L-arabinose modified core oligosaccharide lipid A [periplasm] + ATP [cytosol] + H2O [cytosol] → 4-Amino-4-deoxy-L-arabinose modified core oligosaccharide lipid A [extracellular space] + ADP [cytosol] + H+ [cytosol] + Phosphate [cytosol] | several | - | LptA [locus_1635] and LptB [locus_1634] and LptC [locus_1636] and LptF [locus_3447] and LptG [locus_3448] | -
3-deoxy -D-manno-octulosonic -acid 8-phosphate synthase | D-Arabinose 5-phosphate + H2O + Phosphoenolpyruvate → 3-Deoxy-D-manno-octulosonate 8-phosphate + Phosphate | cytosol | 2.5.1.55 | KdsA [locus_3063] | -
3-deoxy-manno-octulosonate-8-phosphatase | H2O + 3-Deoxy-D-manno-octulosonate 8-phosphate → 3-Deoxy-D-manno-2-octulosonate + Phosphate | cytosol | 3.1.3.45 | KdsC [locus_1637] | -
3-deoxy-manno-octulosonate cytidylyltransferase | CTP + 3-Deoxy-D-manno-2-octulosonate → CMP-3-deoxy-D-manno-octulosonate + Diphosphate | cytosol | 2.7.7.38 | KdsB [locus_213] | -
3-deoxy-D-manno-octulosonic acid transferase | CMP-3-deoxy-D-manno-octulosonate + 2,3,2'3'-Tetrakis(beta-hydroxymyristoyl)-D-glucosaminyl-1,6-beta-D-glucosamine 1,4'-bisphosphate → CMP + H+ + KDO-lipid IV(A) | cytosol | 2.4.99.12 | WaaA [locus_1920] | -
3-deoxy-D-manno-octulosonic acid transferase | CMP-3-deoxy-D-manno-octulosonate + KDO-lipid IV(A) → CMP + H+ + KDO(2)-lipid IV(A) | cytosol | 2.4.99.13 | WaaA [locus_1920] | -
Endotoxin Synthesis (lauroyl transferase) | Dodecanoyl-ACP (n-C12:0ACP) + KDO(2)-lipid IV(A) → Acyl carrier protein + KDO(2)-lipid IV(A) with laurate | cytosol | 2.3.1.241 | LpxL [locus_2729] | -
UDP-N-acetylglucosamine acyltransferase | (R)-3-Hydroxytetradecanoyl-[acyl-carrier protein] + UDP-N-acetyl-D-glucosamine ⇌ Acyl carrier protein + UDP-3-O-(3-hydroxytetradecanoyl)-N-acetylglucosamine | cytosol | 2.3.1.129 | AcpP [locus_2771] and LpxA [locus_1451] | -
UDP-3-O-acetylglucosamine deacetylase | H2O + UDP-3-O-(3-hydroxytetradecanoyl)-N-acetylglucosamine → Acetate + UDP-3-O-(3-hydroxytetradecanoyl)-D-glucosamine | cytosol | 3.5.1.108 | LpxC [locus_1540] | -
UDP-3-O-(3-hydroxymyristoyl)glucosamine acyltransferase | (R)-3-Hydroxytetradecanoyl-[acyl-carrier protein] + UDP-3-O-(3-hydroxytetradecanoyl)-D-glucosamine → Acyl carrier protein + H+ + UDP-2,3-bis(3-hydroxytetradecanoyl)glucosamine | cytosol | 2.3.1.191 | LpxD [locus_1453] | -
Lipid A disaccaride synthase | 2,3-Bis(3-hydroxytetradecanoyl)-beta-D-glucosaminyl 1-phosphate + UDP-2,3-bis(3-hydroxytetradecanoyl)glucosamine → H+ + Lipid A Disaccharide + UDP | cytosol | 2.4.1.182 | LpxB [locus_1450] | -
Tetraacyldisaccharide 4'kinase | ATP + Lipid A Disaccharide → ADP + H+ + 2,3,2'3'-Tetrakis(beta-hydroxymyristoyl)-D-glucosaminyl-1,6-beta-D-glucosamine 1,4'-bisphosphate | cytosol | 2.7.1.130 | LpxK [locus_210] | -
UDP-sugar hydrolase | H2O + UDP-2,3-bis(3-hydroxytetradecanoyl)glucosamine → 2 H+ + 2,3-Bis(3-hydroxytetradecanoyl)-beta-D-glucosaminyl 1-phosphate + UMP | cytosol | 3.6.1.54 | LpxH [locus_3883] | -
Endotoxin Synthesis (myristoyl transferase) | KDO(2)-lipid IV(A) with laurate + Myristoyl-ACP (n-C14:0ACP) → Acyl carrier protein + KDO(2)-lipid (A) | cytosol | 2.3.1.243 | LpxM [locus_1991] | -
Heptosyltransferase I (LPS core synthesis) | ADP-L-glycero-D-manno-heptose + KDO(2)-lipid (A) → ADP + H+ + Heptosyl-kdo2-lipidA | cytosol | 2.4 | RfaC [locus_1932] | -
Heptosyltransferase II (LPS core synthesis) | ADP-L-glycero-D-manno-heptose + Heptosyl-kdo2-lipidA → ADP + H+ + Heptosyl-heptosyl-kdo2-lipidA | cytosol | 2 | RfaF [locus_1933] | -
LPS heptose kinase I (LPS core synthesis) | ATP + Heptosyl-heptosyl-kdo2-lipidA → ADP + H+ + Phospho-heptosyl-heptosyl-kdo2-lipidA | cytosol | - | RfaP [locus_1923] | -
Heptosyltransferase III (LPS core synthesis) | ADP-L-glycero-D-manno-heptose + Phospho-heptosyl-heptosyl-kdo2-lipidA → ADP + H+ + Heptosyl-phospho-heptosyl-heptosyl-kdo2-lipidA | cytosol | - | RfaQ [locus_1921] | -
LPS heptose kinase II (LPS core synthesis) | ATP + Heptosyl-phospho-heptosyl-heptosyl-kdo2-lipidA → ADP + H+ + Phospho-heptosyl-phospho-heptosyl-heptosyl-kdo2-lipidA | cytosol | - | RfaY [locus_1928] | -
3-deoxy-D-manno-octulosonic acid transferase III (LPS core biosynthesis) | CMP-3-deoxy-D-manno-octulosonate + Phospho-heptosyl-phospho-heptosyl-heptosyl-kdo2-lipidA → CMP + H+ + Kdo-phospho-heptosyl-phospho-heptosyl-heptosyl-kdo2-lipidA | cytosol | - | RfaZ [locus_1929] | -
Rhamnosyltransferase I (LPS core biosynthesis) | DTDP-L-rhamnose + Kdo-phospho-heptosyl-phospho-heptosyl-heptosyl-kdo2-lipidA → DTDP + H+ + Inner core oligosaccharide lipid A (E coli) | cytosol | - | RfaS [locus_1924] | -
Glucosyltransferase I (LPS core synthesis) | Inner core oligosaccharide lipid A (E coli) + UDPglucose → Glucosyl-inner core oligosaccharide lipid A + H+ + UDP | cytosol | - | RfaG [locus_1922] | -
Galactosyltransferase I (LPS core synthesis) | Glucosyl-inner core oligosaccharide lipid A + UDPglucose → Galactosyl-glucosyl-inner core oligosaccharide lipid A + H+ + UDP | cytosol | - | RfaB [locus_1925] | -
Glucosyltransferase II (LPS core synthesis) | Galactosyl-glucosyl-inner core oligosaccharide lipid A + UDPglucose → Glucosyl-galactosyl-glucosyl-inner core oligosaccharide lipid A + H+ + UDP | cytosol | - | RfaI [locus_1926] | -
Glucosyltransferase III (LPS core synthesis) | Glucosyl-galactosyl-glucosyl-inner core oligosaccharide lipid A + UDPglucose → Glucosyl-glucosyl-galactosyl-glucosyl-inner core oligosaccharide lipid A + H+ + UDP | cytosol | - | RfaJ [locus_1927] | -
Heptosyltransferase IV (LPS core synthesis) | ADP-L-glycero-D-manno-heptose + Glucosyl-glucosyl-galactosyl-glucosyl-inner core oligosaccharide lipid A → ADP + Core oligosaccharide lipid A + H+ | cytosol | 2.4.1.56 | WaaU [locus_1930] | -
Core oligosaccharide lipid A transport via ABC system (periplasm) | ATP [cytosol] + Core oligosaccharide lipid A [cytosol] + H2O [cytosol] → ADP [cytosol] + Core oligosaccharide lipid A [periplasm] + H+ [cytosol] + Phosphate [cytosol] | several | - | MsbA [locus_209] | -
Core oligosaccharide lipid A transport via ABC system (periplasm to extracellular) | ATP [cytosol] + Core oligosaccharide lipid A [periplasm] + H2O [cytosol] → ADP [cytosol] + Core oligosaccharide lipid A [extracellular space] + H+ [cytosol] + Phosphate [cytosol] | several | - | LptA [locus_1635] and LptB [locus_1634] and LptC [locus_1636] and LptF [locus_3447] and LptG [locus_3448] | -
Core oligosaccharide lipid A:hexadecanoate transferase (n-C16:0) (extracellular membrane) | Core oligosaccharide lipid A + H+ + Hexadecanoate (n-C16:0) → H2O + Hepta-acylated core oligosaccharide lipid A (E. coli) | extracellular space | - | PagP [locus_3307] | -
O16 anitgen (x4) ligase (periplasm) | Core oligosaccharide lipid A + (O16 antigen)x4 undecaprenyl diphosphate → H+ + (O16 antigen)x4 core oligosaccharide lipid A + Undecaprenyl diphosphate | periplasm | - | RfaL [locus_1931] | -
O16 antigen (x4) core oligosaccharide lipid A transport via ABC system (periplasm to extracellular) | ATP [cytosol] + H2O [cytosol] + (O16 antigen)x4 core oligosaccharide lipid A [periplasm] → ADP [cytosol] + H+ [cytosol] + (O16 antigen)x4 core oligosaccharide lipid A [extracellular space] + Phosphate [cytosol] | several | - | LptA [locus_1635] and LptB [locus_1634] and LptC [locus_1636] and LptF [locus_3447] and LptG [locus_3448] | -
LPS heptose kinase II  LPS core synthesis | ATP + Heptosyl-phospho-heptosyl-heptosyl-kdo2-lipidA → ADP + H+ + R1 inner core oligosaccharide lipid A E coli | cytosol | - | RfaY [locus_1928] | -
Lipid A transport via ABC system (periplasm) | ATP [cytosol] + H2O [cytosol] + KDO(2)-lipid (A) [cytosol] → ADP [cytosol] + H+ [cytosol] + KDO(2)-lipid (A) [periplasm] + Phosphate [cytosol] | several | - | MsbA [locus_209] | -
Lipid A transport via ABC system (periplasm to extracellular) | ATP [cytosol] + H2O [cytosol] + KDO(2)-lipid (A) [periplasm] → ADP [cytosol] + H+ [cytosol] + KDO(2)-lipid (A) [extracellular space] + Phosphate [cytosol] | several | - | LptA [locus_1635] and LptB [locus_1634] and LptC [locus_1636] and LptF [locus_3447] and LptG [locus_3448] | -
Lipid A:hexadecanoate transferase (n-C16:0) (extracellular membrane) | H+ + Hexadecanoate (n-C16:0) + KDO(2)-lipid (A) → H2O + Hepta-acylated KDO(2)-lipid (A) | extracellular space | - | PagP [locus_3307] | -
Phosphoethanolamine transferase (c-C16:1) | KDO(2)-lipid (A) + Phosphatidylethanolamine (dihexadec-9enoyl, n-C16:1) → 1,2-Diacyl-sn-glycerol (dihexadec-9-enoyl, n-C16:1) + Phosphoethanolamine KDO(2)-lipid (A) | periplasm | - | EptB [locus_2949] | -
Phosphoethanolamine lipid A transport via ABC system (periplasm to extracellular) | ATP [cytosol] + Phosphoethanolamine KDO(2)-lipid (A) [periplasm] + H2O [cytosol] → ADP [cytosol] + Phosphoethanolamine KDO(2)-lipid (A) [extracellular space] + H+ [cytosol] + Phosphate [cytosol] | several | - | LptA [locus_1635] and LptB [locus_1634] and LptC [locus_1636] and LptF [locus_3447] and LptG [locus_3448] | -
Phosphoethanolamine transferase (c-C16:1) | KDO(2)-lipid (A) + Phosphatidylethanolamine (dioctadec-11-enoyl, n-C18:1) → 1,2-Diacyl-sn-glycerol (dioctadec-11-enoyl, n-C18:1) + Phosphoethanolamine KDO(2)-lipid (A) | periplasm | - | EptB [locus_2949] | -
Endotoxin Synthesis (palmitoleoyl ACP) | Cis-hexadec-9-enoyl-[acyl-carrier protein] (n-C16:1) + KDO(2)-lipid IV(A) → Acyl carrier protein + KDO(2)-lipid IV(A) with palmitoleoyl | cytosol | - | LpxP [locus_827] | -
Endotoxin Synthesis (myristoyl transferase) | KDO(2)-lipid IV(A) with palmitoleoyl + Myristoyl-ACP (n-C14:0ACP) → Acyl carrier protein + Cold adapted KDO(2)-lipid (A) | cytosol | - | LpxM [locus_1991] | -
Lipid (cold) A transport via ABC system (periplasm) | ATP [cytosol] + H2O [cytosol] + Cold adapted KDO(2)-lipid (A) [cytosol] → ADP [cytosol] + H+ [cytosol] + Cold adapted KDO(2)-lipid (A) [periplasm] + Phosphate [cytosol] | several | - | MsbA [locus_209] | -
Cold lipid A transport via ABC system (periplasm to extracellular) | ATP [cytosol] + H2O [cytosol] + Cold adapted KDO(2)-lipid (A) [periplasm] → ADP [cytosol] + H+ [cytosol] + Cold adapted KDO(2)-lipid (A) [extracellular space] + Phosphate [cytosol] | several | - | LptA [locus_1635] and LptB [locus_1634] and LptC [locus_1636] and LptF [locus_3447] and LptG [locus_3448] | -
KDO(2)-lipid IV A transport via ABC system (periplasm to extracellular) | ATP [cytosol] + H2O [cytosol] + KDO(2)-lipid IV(A) [periplasm] → ADP [cytosol] + H+ [cytosol] + KDO(2)-lipid IV(A) [extracellular space] + Phosphate [cytosol] | several | - | LptA [locus_1635] and LptB [locus_1634] and LptC [locus_1636] and LptF [locus_3447] and LptG [locus_3448] | -
Sedoheptulose 7-phosphate isomerase | Sedoheptulose 7-phosphate → D-Glycero-D-manno-heptose 7-phosphate | cytosol | 5.3.1.28 | LpcA [locus_4194] | -
D-glycero-D-manno-heptose 7-phosphate kinase | ATP + D-Glycero-D-manno-heptose 7-phosphate → ADP + D-Glycero-D-manno-heptose 1,7-bisphosphate + H+ | cytosol | - | RfaE [locus_1785] | -
D-glycero-D-manno-heptose 1,7-bisphosphate phosphatase | D-Glycero-D-manno-heptose 1,7-bisphosphate + H2O → D-Glycero-D-manno-heptose 1-phosphate + Phosphate | cytosol | - | GmhB [locus_1431] | -
D-glycero-D-manno-hepose 1-phosphate adenyltransferase | ATP + D-Glycero-D-manno-heptose 1-phosphate + H+ → ADP-D-glycero-D-manno-heptose + Diphosphate | cytosol | 2.7.7.70 | RfaE [locus_1785] | -
ADP-D-glycero-D-manno-heptose epimerase | ADP-D-glycero-D-manno-heptose → ADP-L-glycero-D-manno-heptose | cytosol | 5.1.3.20 | RfaD [locus_1934] | -
Glucosyltransferase I (LPS O16 antigen biosynthesis) | O-acetyl-rhamanosyl-N-acetylglucosamyl-undecaprenyl diphosphate + UDPglucose → Glucosyl-O-acetyl-rhamanosyl-N-acetylglucosamyl-undecaprenyl diphosphate + H+ + UDP | cytosol | - | WbbK [locus_3343] | -
Galactofuranosyltransferase (LPS O16 antigen biosynthesis) | Glucosyl-O-acetyl-rhamanosyl-N-acetylglucosamyl-undecaprenyl diphosphate + UDP-D-galacto-1,4-furanose → Galactofuranosyl-glucosyl-O-acetyl-rhamanosyl-N-acetylglucosamyl-undecaprenyl diphosphate + H+ + UDP | cytosol | - | WbbI [locus_3344] | -
Glucosyltransferase II (LPS O16 antigen biosynthesis) | Galactofuranosyl-glucosyl-O-acetyl-rhamanosyl-N-acetylglucosamyl-undecaprenyl diphosphate + UDPglucose → H+ + O16 antigen undecaprenyl diphosphate + UDP | cytosol | - | - | -
O16 antigen (flippase, cytoplasm to periplasm) | O16 antigen undecaprenyl diphosphate [cytosol] → O16 antigen undecaprenyl diphosphate [periplasm] | several | - | RfbX [locus_3347] | -
O16 antigen polymerase (periplasm) | 2 O16 antigen undecaprenyl diphosphate → H+ + (O16 antigen)x2 undecaprenyl diphosphate + Undecaprenyl diphosphate | periplasm | - | Rfc [locus_3345] and Cld [locus_4114] | -
O16 antigen polymerase (periplasm) | (O16 antigen)x2 undecaprenyl diphosphate + O16 antigen undecaprenyl diphosphate → H+ + (O16 antigen)x3 undecaprenyl diphosphate + Undecaprenyl diphosphate | periplasm | - | Rfc [locus_3345] and Cld [locus_4114] | -
O16 antigen polymerase (periplasm) | (O16 antigen)x3 undecaprenyl diphosphate + O16 antigen undecaprenyl diphosphate → H+ + (O16 antigen)x4 undecaprenyl diphosphate + Undecaprenyl diphosphate | periplasm | - | Rfc [locus_3345] and Cld [locus_4114] | -
UDP-glucuronate C-4'' decarboxylase | NAD+ + UDP-D-glucuronate → CO2 + NADH + UDP-4-keto-pyranose | cytosol | 1.1.1.305 | ArnA [locus_957] | -
UDP-4''-ketopentose:UDP-4-amino-4-deoxy-L-arabinose aminotransferase | L-Glutamate + UDP-4-keto-pyranose ⇌ 2-Oxoglutarate + Uridine 5''-diphospho-{beta}-4-deoxy-4-amino-L-arabinose | cytosol | 2.6.1.87 | ArnB [locus_959] | -
UDP-L-Ara4N formyltransferase | 10-Formyltetrahydrofolate + Uridine 5''-diphospho-{beta}-4-deoxy-4-amino-L-arabinose → H+ + 5,6,7,8-Tetrahydrofolate + Uridine 5''-diphospho-{beta}-4-deoxy-4-formamido-L-arabinose | cytosol | 2.1.2.13 | ArnA [locus_957] | -
LPS heptose kinase II  LPS core synthesis | ATP + Heptosyl phospho heptosyl heptosyl kdo2 lipidA with laurate → ADP + H+ + R1 inner core oligosaccharide lipid A E coli with laurate | cytosol | - | RfaY [locus_1928] | -
Phosphoethanolamine lipid IVa transport via vector periplasm to extracellular | Periplasmic lipid A binding protein + 1' Phosphoethanolamin lipidIVa → 1' Phosphoethanolamin lipidIVa | periplasm | - | (LptB [locus_1634] and LptF [locus_3447] and LptG [locus_3448]) or (LptB [locus_1634] and LptF [locus_3447] and LptG [locus_3448] and LptC [locus_1636]) | -
Phosphoethanolamine lipid IVa transport via vector periplasm to extracellular | 1' Phosphoethanolamin lipidIVa [periplasm] → Periplasmic lipid A binding protein [periplasm] + 1' Phosphoethanolamin lipidIVa [extracellular space] | several | - | LptD [locus_1586] and LptE [locus_3327] | -

Subsystem: Lipopolysaccharide Biosynthesis / Recycling